Class: catalytic receptor

Members:
- EPH receptor A1: EPHA1 (EPH receptor A1)
- EPH receptor A2: EPHA2 (EPH receptor A2)
- EPH receptor A3: EPHA3 (EPH receptor A3)
- EPH receptor A4: EPHA4 (EPH receptor A4)
- EPH receptor A5: EPHA5 (EPH receptor A5)
- EPH receptor A6: EPHA6 (EPH receptor A6)
- EPH receptor A7: EPHA7 (EPH receptor A7)
- EPH receptor A8: EPHA8 (EPH receptor A8)
- EPH receptor A10: EPHA10 (EPH receptor A10)
- EPH receptor B1: EPHB1 (EPH receptor B1)
- EPH receptor B2: EPHB2 (EPH receptor B2)
- EPH receptor B3: EPHB3 (EPH receptor B3)
- EPH receptor B4: EPHB4 (EPH receptor B4)
- EPH receptor B6: EPHB6 (EPH receptor B6)

Target family: Type XIII RTKs: Ephrin receptor family